LILRB3
Organism: Homo sapiens
Identifier: O75022
Protein name: Leukocyte immunoglobulin-like receptor subfamily B member 3

Regulation collected from pathway and interaction resources:
ANGPTL1 (Angiopoietin-related protein 1) acts on LILRB3 [CellChatDB; PMID 24478758]
ANGPTL2 (Angiopoietin-related protein 2) acts on LILRB3 [CellChatDB; PMID 24478758]
ANGPTL7 (Angiopoietin-related protein 7) acts on LILRB3 [CellChatDB; PMID 24478758]
BTNL8 (Butyrophilin-like protein 8) acts on LILRB3 [Cellinker, Wojtowicz2020; PMID 32822567]
FCGR1A (High affinity immunoglobulin gamma Fc receptor I) acts on LILRB3 [Cellinker, Wojtowicz2020; PMID 32822567]
MOG (Myelin-oligodendrocyte glycoprotein) acts on LILRB3 [Cellinker, Wojtowicz2020; PMID 32822567]
MPZ (Myelin protein P0) acts on LILRB3 [Cellinker, Wojtowicz2020; PMID 32822567]
TNFRSF12A (Tumor necrosis factor receptor superfamily member 12A) acts on LILRB3 [Cellinker, Wojtowicz2020; PMID 32822567]
RUNX3 (Runt-related transcription factor 3) induces transcription of LILRB3 [ExTRI, NTNU.Curated; PMID 21555536]
SPI1 (Transcription factor PU.1) induces transcription of LILRB3 [ExTRI, NTNU.Curated; PMID 21555536]

Intercellular roles and location: adhesion, cell adhesion, cell surface, extracellular, intracellular, plasma membrane, plasma membrane transmembrane, receptor, transmembrane